RHEA:74607: UDP-N-acetyl-alpha-D-galactosamine(out) + UDP-alpha-D-galactose(in) = UDP-N-acetyl-alpha-D-galactosamine(in) + UDP-alpha-D-galactose(out)

Left side:
- UDP-N-acetyl-alpha-D-galactosamine [UDP-N-acetyl-α-D-galactosamine(2−)] (outside): CHEBI:67138; formula C17H25N3O17P2, charge -2; SMILES CC(=O)N[C@H]1[C@@H](OP(=O)([O-])OP(=O)([O-])OC[C@H]2O[C@@H](n3ccc(=O)[nH]c3=O)[C@H](O)[C@@H]2O)O[C@H](CO)[C@H](O)[C@@H]1O
- UDP-alpha-D-galactose [UDP-α-D-galactose(2−)] (inside): CHEBI:66914; formula C15H22N2O17P2, charge -2; SMILES O=c1ccn([C@@H]2O[C@H](COP(=O)([O-])OP(=O)([O-])O[C@H]3O[C@H](CO)[C@H](O)[C@H](O)[C@H]3O)[C@@H](O)[C@H]2O)c(=O)[nH]1
Right side:
- UDP-N-acetyl-alpha-D-galactosamine [UDP-N-acetyl-α-D-galactosamine(2−)] (inside): CHEBI:67138; formula C17H25N3O17P2, charge -2; SMILES CC(=O)N[C@H]1[C@@H](OP(=O)([O-])OP(=O)([O-])OC[C@H]2O[C@@H](n3ccc(=O)[nH]c3=O)[C@H](O)[C@@H]2O)O[C@H](CO)[C@H](O)[C@@H]1O
- UDP-alpha-D-galactose [UDP-α-D-galactose(2−)] (outside): CHEBI:66914; formula C15H22N2O17P2, charge -2; SMILES O=c1ccn([C@@H]2O[C@H](COP(=O)([O-])OP(=O)([O-])O[C@H]3O[C@H](CO)[C@H](O)[C@H](O)[C@H]3O)[C@@H](O)[C@H]2O)c(=O)[nH]1
Reaction SMILES (left to right): CC(=O)N[C@H]1[C@@H](OP(=O)([O-])OP(=O)([O-])OC[C@H]2O[C@@H](N3C=CC(=O)NC3=O)[C@H](O)[C@@H]2O)O[C@H](CO)[C@H](O)[C@@H]1O.O=C1C=CN([C@@H]2O[C@H](COP(=O)([O-])OP(=O)([O-])O[C@H]3O[C@H](CO)[C@H](O)[C@H](O)[C@H]3O)[C@@H](O)[C@H]2O)C(=O)N1>>CC(=O)N[C@H]1[C@@H](OP(=O)([O-])OP(=O)([O-])OC[C@H]2O[C@@H](N3C=CC(=O)NC3=O)[C@H](O)[C@@H]2O)O[C@H](CO)[C@H](O)[C@@H]1O.O=C1C=CN([C@@H]2O[C@H](COP(=O)([O-])OP(=O)([O-])O[C@H]3O[C@H](CO)[C@H](O)[C@H](O)[C@H]3O)[C@@H](O)[C@H]2O)C(=O)N1
Status: approved, transport across a membrane, chemically balanced.

Enzymes curated in Swiss-Prot (4 proteins, 4 organisms):
- Homo sapiens (Human): SLC35A2, UDP-galactose translocator (P78381; experimental; PMID:12682060)
- Bos taurus (Bovine): SLC35A2, UDP-galactose translocator (Q58DA6; by similarity)
- Canis lupus familiaris (Dog) (Canis familiaris): SLC35A2, UDP-galactose translocator (Q8WMS0; by similarity)
- Mus musculus (Mouse): Slc35a2, UDP-galactose translocator (Q9R0M8; by similarity)

Literature: PMID:12682060
